S-adenosyl-L-methionine biosynthesis in Cyanothece sp. (strain PCC 7425 / ATCC 29141)

Class: Amino-acid biosynthesis

Sub-pathway: S-adenosyl-L-methionine from L-methionine
Step 1 of 1: S-adenosylmethionine synthase, gene metK (Cyan7425_4132), UniProt B8HWM0, EC 2.5.1.6
  L-methionine + ATP + H2O = S-adenosyl-L-methionine + phosphate + diphosphate [RHEA:21080]
  Cofactors: Mg(2+), K(+)
  Location: Cytoplasm
  Evidence for the pathway: by sequence model
